A biosynthetic gene cluster
Organism: Aspergillus alliaceus strain FRR 5400 (A. burnettii MST-FP2249) (NCBI taxon 209559)
Biosynthetic class: other ('Alkaloid'); NRPS, Type I; PKS, Iterative type I
Locus: MK425157.1. Evidence linking the locus to the compound: Heterologous expression [doi:10.1021/acs.orglett.8b04042]
Annotation: completeness complete, quality questionable.

Genes, in cluster order
- QBE85641.1: BuaB. predicted role: biosynthetic, additional
- QBE85642.1: BuaC. predicted role: biosynthetic, additional; domain order PKS_ER
- QBE85643.1: BuaD. predicted role: biosynthetic, additional; domains p450
- QBE85644.1: hypothetical protein
- QBE85645.1: BuaE. predicted role: biosynthetic, additional; domains 2OG-FeII_Oxy
- QBE85646.1: BuaF
- QBE85647.1: BuaG. predicted role: biosynthetic, additional; domains p450
- QBE85648.1: hypothetical protein
- BuaA (QBE85649.1): BuaA. predicted role: biosynthetic; domain order PKS_KS(Iterative-KS) - PKS_AT - PKS_DH - cMT - PKS_KR - PKS_PP - Condensation_LCL - AMP-binding - PP-binding - TD

Assembly line
Module Unk01 on BuaA (NRPS type1): adenylation selecting 4R-hydroxyproline [Heterologous expression]. inactive

Operon: QBE85648.1, QBE85646.1, BuaA, QBE85647.1, QBE85643.1, QBE85641.1, QBE85642.1, QBE85645.1, QBE85644.1

References: doi:10.1021/acs.orglett.8b04042, doi:10.1021/acs.orglett.9b04008

This cluster makes burnettramic acid A (MIBiG BGC0001857).

Compounds
- burnettramic acid A: C41H71NO12, 769.4976 Da; SMILES C[C@H](CCCCCCC/C=C/C[C@H](O)CCC[C@H](O)CCCCCCCO[C@@H]1O[C@H](CO)[C@@H](O)[C@H](O)[C@@H]1O)C[C@H](C)/C(O)=C1\C(=O)[C@@H]2C[C@@H](O)CN2C1=O; bioactivity: Cytotoxicity; structure evidence: Mass spectrometry [doi:10.1021/acs.orglett.9b04008]; database ids npatlas:NPA026737